7-cyano-7-deazaguanine biosynthesis in Leptothrix cholodnii (strain ATCC 51168 / LMG 8142 / SP-6) (Leptothrix discophora (strain SP-6))

Class: Purine metabolism

Member: 7-cyano-7-deazaguanine synthase, gene queC (Lcho_4006), UniProt B1Y8J4, EC 6.3.4.20
  7-carboxy-7-carbaguanine + NH4(+) + 2 ATP => 7-cyano-7-carbaguanine + 2 AMP + 2 diphosphate + 2 H(+) [RHEA:27982]
  7-carboxy-7-carbaguanine + ATP + H(+) => 7-carboxyadenylyl-7-carbaguanine + diphosphate [RHEA:85175]
  7-carboxyadenylyl-7-carbaguanine + NH4(+) => 7-amido-7-carbaguanine + AMP + 2 H(+) [RHEA:85179]
  7-amido-7-carbaguanine + ATP => 7-iminomethyladenylyl-7-carbaguanine + diphosphate [RHEA:85183]
  7-iminomethyladenylyl-7-carbaguanine => 7-cyano-7-carbaguanine + AMP + H(+) [RHEA:85187]
  Cofactors: Zn(2+)
  Function: Catalyzes the ATP-dependent conversion of 7-carboxy-7-deazaguanine (CDG) to 7-cyano-7-deazaguanine (preQ(0)).
  Evidence for the pathway: by sequence model
